Reaction: H2 + 4 Ferredoxin (oxidized form 4:2) + 16 ADP + 2 NH4(+) + 16 phosphate = 4 Ferredoxin (reduced form 4:2) + 16 ATP + N2 + 16 H2O
Not balanced or not checked.
Compounds:
- H2 (MNXM1108018; chebi:18276), H2, charge 0, SMILES [H][H]
- Ferredoxin (oxidized form 4:2) (MNXM145541; biggM:fdxo_42)
- ADP (MNXM40333; chebi:456216), C10H12N5O10P2, charge -3, SMILES NC1=NC=NC2=C1N=CN2[C@@H]1O[C@H](COP(=O)([O-])OP(=O)([O-])[O-])[C@@H](O)[C@H]1O
- NH4(+) (MNXM729302; chebi:28938), H4N, charge 1, SMILES [H][N+]([H])([H])[H]
- phosphate (MNXM9; chebi:43474), HO4P, charge -2, SMILES [H]OP(=O)([O-])[O-]
- Ferredoxin (reduced form 4:2) (MNXM145542; biggM:fdxr_42)
- ATP (MNXM3; chebi:30616), C10H12N5O13P3, charge -4, SMILES NC1=NC=NC2=C1N=CN2[C@@H]1O[C@H](COP(=O)([O-])OP(=O)([O-])OP(=O)([O-])[O-])[C@@H](O)[C@H]1O
- N2 (MNXM51036; chebi:17997), N2, charge 0, SMILES N#N
- H2O (WATER; mnx:WATER), H2O, charge 0, SMILES [H]O[H]

The same reaction in each source database:
- BiGG: 16 ADP C10H12N5O10P2 + 6 H+ + Hydrogen + 2 Ammonium + 16 Phosphate + 4 Ferredoxin (oxidized form 4:2) = 16 ATP C10H12N5O13P3 + 16 H2O H2O + 4 Ferredoxin (reduced form 4:2) + Nitrogen

Names: Nitrogenase

Source identifiers: BiGG NIT1b
MetaNetX MNXR101963
